Propanoate metabolism
Source: KEGG, through Pathway Commons. Organism: Homo sapiens.
Linked maps: 3-Chloroacrylic acid degradation; C5-Branched dibasic acid metabolism; Cysteine and methionine metabolism; Glycolysis / Gluconeogenesis; Pantothenate and CoA biosynthesis; Pyruvate metabolism; Valine, leucine and isoleucine degradation; beta-Alanine metabolism
These relations were computed from reaction records, so a cited paper may support only one of the underlying steps.

Relations between its molecules:
ABAT catalyses a step that precedes the step catalysed by ALDH6A1 [PMID 1527093, 6418146, 10947204, 11238307, 15304357].
ACACA catalyses a step that precedes the step catalysed by ALDH6A1, PCCA.
ALDH3A2 catalyses a step that precedes the step catalysed by ABAT.
ALDH6A1 catalyses a step that precedes the step catalysed by ABAT, HIBCH, SUCLA2, SUCLG1, SUCLG2; ACACA [PMID 1527093, 10947204, 20952656]; PCCA [PMID 1527093, 3460076, 6765947, 8188292, 8434582, 10947204 and 2 more].
HIBCH catalyses a step that precedes the step catalysed by ALDH6A1 [PMID 1527093, 8824301, 10947204, 13457352]; SUCLA2, SUCLG1, SUCLG2.
MCEE catalyses a step that precedes the step catalysed by MMUT [PMID 1346616, 1670635, 1970180, 1977311, 2567699, 7909321 and 13 more].
MMUT catalyses a step that precedes the step catalysed by SUCLA2 [PMID 2567699, 8990001, 9765290, 9765291, 10727444, 12438653 and 9 more]; SUCLG1 [PMID 2567699, 8990001, 9765290, 9765291, 10727444, 12438653 and 10 more]; SUCLG2 [PMID 2567699, 8990001, 9765290, 9765291, 10727444, 12438653 and 9 more].
PCCA catalyses a step that precedes the step catalysed by MCEE [PMID 3460076, 6765947, 8188292, 8434582, 11481338, 13752080 and 2 more].
Each of SUCLA2, SUCLG2 catalyses a step that precedes the step catalysed by ALDH6A1 [PMID 1527093, 6418146, 9765290, 9765291, 10727444, 10947204 and 5 more]; HIBCH.
SUCLG1 catalyses a step that precedes the step catalysed by ALDH6A1 [PMID 1527093, 6418146, 9765290, 9765291, 10727444, 10947204 and 6 more]; HIBCH.
2-Hydroxy-butanoic acid is consumed under control of LDHAL6A.
Each of 3-Oxopropanoate, L-glutamic acid, 2-oxoglutaric acid is consumed under control of ABAT.
coenzyme A is consumed under control of ALDH6A1, HIBCH, SUCLA2, SUCLG1, SUCLG2.
Each of acetyl-CoA, malonyl-CoA is consumed under control of ACACA.
Each of succinyl-CoA, succinic acid is consumed under control of SUCLA2, SUCLG1, SUCLG2.
(R)-methylmalonyl-CoA is consumed under control of MMUT [PMID 1670635, 1970180, 1977311, 2567699, 7909321, 8990001 and 10 more].
(S)-methylmalonyl-CoA is consumed under control of MCEE [PMID 11481338, 13934211].
propionyl-CoA is consumed under control of PCCA [PMID 6765947, 13752080, 16023992].
beta-alanine is consumed under control of ABAT [PMID 15304357].
hydrogencarbonate is consumed under control of ACACA [PMID 7732023, 9099716, 10677481, 16854592, 17223360, 18455495 and 6 more]; PCCA [PMID 3460076, 8188292, 8434582].
Each of 3-hydroxypropanoyl-CoA, 3-hydroxypropionic acid is consumed under control of HIBCH.
(S)-methylmalonaldehydic acid is consumed under control of ALDH6A1.
prop-2-ynal is consumed under control of ALDH3A2.
2-Hydroxy-butanoic acid is used to produce 2-oxobutanoic acid.
Each of 3-Oxopropanoate, L-glutamic acid is used to produce 2-oxoglutaric acid, beta-alanine.
coenzyme A is used to produce 3-hydroxypropanoyl-CoA, propionyl-CoA, succinyl-CoA.
acetyl-CoA is used to produce malonyl-CoA.
succinyl-CoA is used to produce ATP, coenzyme A, succinic acid.
Each of (R)-methylmalonyl-CoA, succinic acid is used to produce succinyl-CoA.
(S)-methylmalonyl-CoA is used to produce (R)-methylmalonyl-CoA [PMID 11481338, 13934211].
malonyl-CoA is used to produce ATP, acetyl-CoA, hydrogencarbonate.
propionyl-CoA is used to produce (S)-methylmalonyl-CoA [PMID 6765947, 13752080, 16023992].
Each of beta-alanine, 2-oxoglutaric acid is used to produce 3-Oxopropanoate, L-glutamic acid.
hydrogencarbonate is used to produce (S)-methylmalonyl-CoA, malonyl-CoA.
3-hydroxypropanoyl-CoA is used to produce 3-hydroxypropionic acid, coenzyme A.
(S)-methylmalonaldehydic acid is used to produce propionyl-CoA.
prop-2-ynal is used to produce propynoic acid.
3-hydroxypropionic acid is used to produce 3-hydroxypropanoyl-CoA.
ABAT controls production of 2-oxoglutaric acid, 3-Oxopropanoate, L-glutamic acid; beta-alanine [PMID 15304357].
ACACA controls production of acetyl-CoA, hydrogencarbonate, malonyl-CoA.
ALDH3A2 controls production of propynoic acid.
ALDH6A1 controls production of propionyl-CoA [PMID 1527093, 10947204].
HIBCH controls production of 3-hydroxypropanoyl-CoA, 3-hydroxypropionic acid, coenzyme A.
LDHAL6A controls production of 2-oxobutanoic acid.
MCEE controls production of (R)-methylmalonyl-CoA [PMID 11481338, 13934211].
MMUT controls production of succinyl-CoA.
PCCA controls production of (S)-methylmalonyl-CoA [PMID 6765947, 13752080, 16023992].
Each of SUCLA2, SUCLG1, SUCLG2 controls production of coenzyme A, succinic acid, succinyl-CoA.
3-Oxopropanoate reacts with L-glutamic acid.
coenzyme A reacts with (S)-methylmalonaldehydic acid, 3-hydroxypropionic acid, succinic acid.
Each of acetyl-CoA, propionyl-CoA reacts with hydrogencarbonate.
Each of succinyl-CoA, malonyl-CoA reacts with ADP, phosphoric acid.
beta-alanine reacts with 2-oxoglutaric acid.

Genes (12): ABAT, ACACA, ALDH3A2, ALDH6A1, HIBCH, LDHAL6A, MCEE, MMUT, PCCA, SUCLA2, SUCLG1, SUCLG2
Small molecules (23): (R)-methylmalonyl-CoA; (S)-methylmalonaldehydic acid; (S)-methylmalonyl-CoA; 2-Hydroxy-butanoic acid; 2-oxobutanoic acid; 2-oxoglutaric acid; 3-Oxopropanoate; 3-hydroxypropanoyl-CoA; 3-hydroxypropionic acid; ADP; ATP; L-glutamic acid; acetyl-CoA; beta-alanine; coenzyme A; hydrogencarbonate; malonyl-CoA; phosphoric acid; prop-2-ynal; propionyl-CoA; propynoic acid; succinic acid; succinyl-CoA